N-acetylmuramate degradation in Caldanaerobacter subterraneus subsp. tengcongensis (strain DSM 15242 / JCM 11007 / NBRC 100824 / MB4) (Thermoanaerobacter tengcongensis)

Class: Amino-sugar metabolism

Member: N-acetylmuramic acid 6-phosphate etherase, gene murQ (TTE0212), UniProt Q8RD35, EC 4.2.1.126
  N-acetyl-D-muramate 6-phosphate + H2O = N-acetyl-D-glucosamine 6-phosphate + (R)-lactate [RHEA:26410]
  Function: Specifically catalyzes the cleavage of the D-lactyl ether substituent of MurNAc 6-phosphate, producing GlcNAc 6-phosphate and D-lactate.
  Evidence for the pathway: by sequence model
